oxaloglycolate reductase (decarboxylating)
Rhea reaction RHEA:13157

Enzyme classification: EC 1.1.1.92, oxaloglycolate reductase (decarboxylating)
Equation: (R)-glycerate + CO2 + NADP(+) = 2-hydroxy-3-oxosuccinate + NADPH + 2 H(+)
Left side:
- (R)-glycerate [D-glycerate]: CHEBI:16659; formula C3H5O4, charge -1; SMILES O=C([O-])[C@H](O)CO
- CO2 [carbon dioxide]: CHEBI:16526; formula CO2, charge 0; SMILES O=C=O
- NADP(+) [NADP(3−)]: CHEBI:58349; formula C21H25N7O17P3, charge -3; SMILES NC(=O)c1ccc[n+]([C@@H]2O[C@H](COP(=O)([O-])OP(=O)([O-])OC[C@H]3O[C@@H](n4cnc5c(N)ncnc54)[C@H](OP(=O)([O-])[O-])[C@@H]3O)[C@@H](O)[C@H]2O)c1
Right side:
- 2-hydroxy-3-oxosuccinate [2-hydroxy-3-oxosuccinate(2−)]: CHEBI:58265; formula C4H2O6, charge -2; SMILES O=C([O-])C(=O)C(O)C(=O)[O-]
- NADPH [NADPH(4−)]: CHEBI:57783; formula C21H26N7O17P3, charge -4; SMILES NC(=O)C1=CN([C@@H]2O[C@H](COP(=O)([O-])OP(=O)([O-])OC[C@H]3O[C@@H](n4cnc5c(N)ncnc54)[C@H](OP(=O)([O-])[O-])[C@@H]3O)[C@@H](O)[C@H]2O)C=CC1
- 2 x H(+) [hydron]: CHEBI:15378; formula H, charge 1; SMILES [H+]
Reaction SMILES (left to right): O=C([O-])[C@H](O)CO.O=C=O.NC(=O)C1=CC=C[N+]([C@@H]2O[C@H](COP(=O)([O-])OP(=O)([O-])OC[C@H]3O[C@@H](N4C=NC5=C4N=CN=C5N)[C@H](OP(=O)([O-])[O-])[C@@H]3O)[C@@H](O)[C@H]2O)=C1>>O=C([O-])C(=O)C(O)C(=O)[O-].NC(=O)C1=CN([C@@H]2O[C@H](COP(=O)([O-])OP(=O)([O-])OC[C@H]3O[C@@H](N4C=NC5=C4N=CN=C5N)[C@H](OP(=O)([O-])[O-])[C@@H]3O)[C@@H](O)[C@H]2O)C=CC1.[H+].[H+]
Status: approved, chemically balanced.
Cross-references: MetaCyc 1.1.1.92-RXN; KEGG R01750

Literature: PMID:4385076
